# Hydroxyvernolide
KEGG compound C09477

[Properties]
  Formula: C19H22O8
  Exact mass: 378.1315
  Mol weight: 378.37

[Classification]
  Phytochemical compounds > Terpenoids > Sesquiterpenoids (C15) > Germacrenes

[Cross-references]
  CAS: 27470-84-4
  PubChem: 11668
  ChEBI: 5817
  KNApSAcK: C00003301
  J-GLOBAL: J55.599A
